MNXR106603: N-methyl-L-glutamate:acceptor oxidoreductase (demethylating)

Reaction: Reduced acceptor (MNXM1102419) + formaldehyde (MNXM1364673) + L-glutamate (MNXM741173) = N-methyl-L-glutamate (MNXM2141) + Acceptor (MNXM8975) + H2O (WATER)
Not balanced or not checked.
Compounds:
- Reduced acceptor (MNXM1102419; keggC:C00030)
- formaldehyde (MNXM1364673; chebi:16842), CH2O, charge 0, SMILES [H]C([H])=O
- L-glutamate (MNXM741173; chebi:29985), C5H8NO4, charge -1, SMILES [NH3+][C@@H](CCC(=O)[O-])C(=O)[O-]
- N-methyl-L-glutamate (MNXM2141; chebi:29083), C6H10NO4, charge -1, SMILES C[NH2+][C@@H](CCC(=O)[O-])C(=O)[O-]
- Acceptor (MNXM8975; keggC:C00028)
- H2O (WATER; mnx:WATER), H2O, charge 0, SMILES [H]O[H]
EC numbers: 1.5.99.5 (methylglutamate dehydrogenase)

The same reaction in each source database:
- KEGG R00609 (N-methyl-L-glutamate:acceptor oxidoreductase (demethylating)): N-Methyl-L-glutamate + Acceptor + H2O <=> L-Glutamate + Formaldehyde + Reduced acceptor
